Organism: Homo sapiens
Source: HGNC, mainclass

Members (4):
CNIH1, CNIH2, CNIH3, CNIH4

Category: Cornichon family